MNXR167456: reaction in the MetaNetX namespace

Reaction: (9Z)-hexadecenoate (MNXM1107900) + 1,3-di-(9Z)-hexadecenoylglycerol (MNXM146760) + H(+) (MNXM1) = 1,2,3-tri-(9Z)-hexadecenoylglycerol (MNXM84424) + H2O (WATER)
Mass and charge balanced.
Compounds:
- (9Z)-hexadecenoate (MNXM1107900; chebi:32372), C16H29O2, charge -1, SMILES CCCCCC/C=C\CCCCCCCC(=O)[O-]
- 1,3-di-(9Z)-hexadecenoylglycerol (MNXM146760; chebi:75849), C35H64O5, charge 0, SMILES CCCCCC/C=C\CCCCCCCC(=O)OCC(O)COC(=O)CCCCCCC/C=C\CCCCCC
- H(+) (MNXM1; mnx:PROTON), H, charge 1, SMILES [H+]
- 1,2,3-tri-(9Z)-hexadecenoylglycerol (MNXM84424; chebi:75841), C51H92O6, charge 0, SMILES CCCCCC/C=C\CCCCCCCC(=O)OCC(COC(=O)CCCCCCC/C=C\CCCCCC)OC(=O)CCCCCCC/C=C\CCCCCC
- H2O (WATER; mnx:WATER), H2O, charge 0, SMILES [H]O[H]

The same reaction in each source database:
- Rhea 38395: 1,2,3-tri-(9Z)-hexadecenoylglycerol + H2O = 1,3-di-(9Z)-hexadecenoylglycerol + (9Z)-hexadecenoate + H(+)
